Decrease, Glucose pool
Key event 2071, AOP-Wiki

Level of organisation: Cellular
Upstream events: Increase, Glycolysis
Downstream events: Decrease, Cell proliferation

Part of:
- Uncoupling of oxidative phosphorylation leading to growth inhibition via glucose depletion (AOP 267, as key event)